N(7)-methylguanine-tRNA biosynthesis in Cereibacter sphaeroides (strain ATCC 17023 / DSM 158 / JCM 6121 / CCUG 31486 / LMG 2827 / NBRC 12203 / NCIMB 8253 / ATH 2.4.1.) (Rhodobacter sphaeroides)

Class: tRNA modification

Member: tRNA (guanine-N(7)-)-methyltransferase, gene trmB (RHOS4_36280), UniProt Q3IW88, EC 2.1.1.33
  guanosine(46) in tRNA + S-adenosyl-L-methionine = N(7)-methylguanosine(46) in tRNA + S-adenosyl-L-homocysteine [RHEA:42708]
  Evidence for the pathway: by sequence model
